Pathway figure: Pathway for the synthesis of both mechanophoric catalysts 4 and 8 bearing either (a) two carboxyl or (b) two amino groups
Paper: Synthesis and Mechanochemical Activity of Peptide-Based Cu(I) Bis(N-heterocyclic carbene) Complexes. Sebastian Funtan, et al. Biomimetics (Basel). 2019 Mar;4(1):24. PMC6477612, S1
